Organism: Homo sapiens
Category: Metabolite Pathway / Drug Action

## Compounds and other labels in the diagram
Almotriptan

Pathway: Almotriptan Drug Metabolism Action Pathway (SMP0143351, PW145019)